Candidate Mus musculus genes, from OCR of the figure and alias matching: Fas, Fadd, Fasl

Caption: The FAS pathway’s crucial role in lymphocyte apoptosis. The process begins when FAS ligand (FasL) binds FAS, triggering FAS clustering. The clustered FAS receptors then recruit FAS-associated via death domain (FADD) protein and pro-caspases 8 and 10. Together, these components form the death-inducing signaling complex (DISC). Once assembled, DISC initiates a pro-apoptotic cascade by activating terminal caspases, ultimately leading to programmed cell death. Modified from Matson DR and Yang DT “Autoimmune Lymphoproliferative Syndrome: An Overview” (Arch Pathol Lab Med. 2020;144(2):245-251) with permission from Archives of Pathology & Laboratory Medicine. Copyright 2020. College of American Pathologists.1
Paper: Autoimmune lymphoproliferative syndrome in Boerboel dogs: clinicopathologic, diagnostic, and genetic characterization. Linda J Tong, et al. J Vet Intern Med. 2026;40(1). PMC12907932, F1
Pathway figure: FAS pathway’s crucial role in lymphocyte apoptosis
